Pathway figure: Expression Profile of New Gene Markers and Signaling Pathways Involved in Immunological Processes in Human Cumulus-Oophorus Cells
Paper: Expression Profile of New Gene Markers and Signaling Pathways Involved in Immunological Processes in Human Cumulus-Oophorus Cells. Błażej Chermuła, et al. Genes (Basel). 2021 Sep;12(9):1369. PMC8472231, F7
Candidate Homo sapiens genes, from OCR of the figure and alias matching: TWIST1, EPHA2, F2R, ANXA1, ICAM1, PYCARD, CASP1, CCL2, SDC1, CYBA, SPP1, TLR4, FOS, TLR2, CD44, IL12A, CD14, TRIM22, GHR, OSMR, PML, ISG15, MX1, IFIT2, BST2, SP100, GBP1, NCAM1, XAF1, LYN, HLA-DQB1, IRF7, IRF1, OAS1, OAS2

Caption: Reactome FI networks between differentially expressed genes belonging to the “defense response to other organism”, “defense response”, “defense response to virus”, “cytokine secretion”, “cytokine production” and “cytokine-mediated signaling pathway” GO BP terms. “--->”, activating/catalyzing; “-|”, inhibition; “-“, FIs extracted from complexes or inputs; “---”, predicted FIs. (A) Reactome FI network for the cytokine-mediated signaling pathway. (B) Reactome FI network for the interferon-gamma-mediated signaling pathway. (C) Reactome FI network for the inflammatory response. (D) Reactome FI network for the innate immune response. (E) Reactome FI network for the immune response. (F) Reactome FI network for the Type I interferon signaling pathway. (G) Reactome FI network for the defense response to virus.
